Organism: Salmonella enteritidis PT4 (strain P125109)

Member: Crotonobetainyl-CoA reductase, gene caiA (SEN0074), UniProt B5R1R2, EC 1.3.8.13
  4-(trimethylamino)butanoyl-CoA + oxidized [electron-transfer flavoprotein] + H(+) = crotonobetainyl-CoA + reduced [electron-transfer flavoprotein] [RHEA:51584]
  Cofactors: FAD
  Location: Cytoplasm
  Function: Catalyzes the reduction of crotonobetainyl-CoA to gamma-butyrobetainyl-CoA.
  Evidence for the pathway: by sequence model
Member: L-carnitine CoA-transferase, gene caiB (SEN0073), UniProt B5R1R1, EC 2.8.3.21
  crotonobetainyl-CoA + (R)-carnitine = crotonobetaine + (R)-carnitinyl-CoA [RHEA:28526]
  4-(trimethylamino)butanoyl-CoA + (R)-carnitine = (R)-carnitinyl-CoA + 4-(trimethylamino)butanoate [RHEA:28418]
  Location: Cytoplasm
  Evidence for the pathway: by sequence model
Member: Crotonobetaine/carnitine--CoA ligase, gene caiC (SEN0072), UniProt B5R1R0, EC 6.2.1.48
  4-(trimethylamino)butanoate + ATP + CoA = 4-(trimethylamino)butanoyl-CoA + AMP + diphosphate [RHEA:55960]
  crotonobetaine + ATP + CoA = crotonobetainyl-CoA + AMP + diphosphate [RHEA:30079]
  (R)-carnitine + ATP + CoA = (R)-carnitinyl-CoA + AMP + diphosphate [RHEA:28514]
  Function: Catalyzes the transfer of CoA to carnitine, generating the initial carnitinyl-CoA needed for the CaiB reaction cycle. Also has activity toward crotonobetaine and gamma-butyrobetaine.
  Evidence for the pathway: by sequence model
Member: Carnitinyl-CoA dehydratase, gene caiD (SEN0071), UniProt B5R1Q9, EC 4.2.1.149
  (R)-carnitinyl-CoA = crotonobetainyl-CoA + H2O [RHEA:28338]
  Evidence for the pathway: by sequence model
Member: Carnitine operon protein CaiE, gene caiE (SEN0069), UniProt B5R1Q8
  Function: Overproduction of CaiE stimulates the activity of CaiB and CaiD.
  Evidence for the pathway: by sequence model
Member: L-carnitine/gamma-butyrobetaine antiporter, gene caiT (SEN0075), UniProt B5R1R3
  4-(trimethylamino)butanoate(in) + (R)-carnitine(out) = 4-(trimethylamino)butanoate(out) + (R)-carnitine(in) [RHEA:29427]
  Location: Cell inner membrane; Multi-pass membrane protein
  Function: Catalyzes the exchange of L-carnitine for gamma-butyrobetaine.
  Evidence for the pathway: by sequence model

Pathway: carnitine metabolism (amine and polyamine metabolism) in Salmonella enteritidis PT4 (strain P125109).
